RV 538
Canis lupus familiaris, Comparative Toxicogenomics Database, MeSH C033110

Effects on cell and tissue processes:
- RV 538 results in decreased glycosphingolipid biosynthetic process, in Madin Darby Canine Kidney Cells (PMID 8086032)
- [RV 538 results in decreased glycosphingolipid biosynthetic process] which results in decreased abundance of Glucosylceramides, in Madin Darby Canine Kidney Cells (PMID 8086032)
- [RV 538 results in decreased glycosphingolipid biosynthetic process] which results in decreased abundance of G(M3) Ganglioside, in Madin Darby Canine Kidney Cells (PMID 8086032)
- [RV 538 results in decreased glycosphingolipid biosynthetic process] which results in increased abundance of Ceramides, in Madin Darby Canine Kidney Cells (PMID 8086032)
- [RV 538 results in decreased glycosphingolipid biosynthetic process] which results in increased abundance of Sphingomyelins, in Madin Darby Canine Kidney Cells (PMID 8086032)
